Pathway figure: Inability to Maintain GSH Pool in G6PD-Deficient Red Cells Causes Futile AMPK Activation and Irreversible Metabolic Disturbance
Paper: Inability to Maintain GSH Pool in G6PD-Deficient Red Cells Causes Futile AMPK Activation and Irreversible Metabolic Disturbance. Hsiang-yu Tang, et al. Antioxid Redox Signal. 2015 Mar 20;22(9):744-759. PMC4361223, F10

Caption: A schematic diagram illustrating how DIA differentially affects metabolism in normal and G6PD-deficient RBCs. Control RBCs are able to produce enough NADPH for regeneration of GSH via GR. Pentose phosphate pathway is up-regulated, and other metabolic pathways are perturbed to a lesser extent (left). G6PD-deficient cells are impaired in their ability to produce NADPH and to regenerate GSH (right). The de novo GSH synthesis is significantly elevated, but is probably limited by cysteine availability. Methionine cycle is enhanced, reflecting desperate effort of RBCs to synthesize GSH. Ophthalmate is synthesized as a side product. All these events lead to gradual ATP depletion, and ADP and AMP accumulation. AMPK is activated, and increases glucose utilization via glycolysis. Apparently, PK is partially inhibited under oxidative stress. Metabolites marked in red (blue) ink refer to those of a higher (lower) level in G6PD-deficient RBCs than in normal cells. Broken lines indicate the normal metabolic pathways that are blocked or reduced, and bold lines indicate enhanced metabolic pathway. ADP, adenosine diphosphate; AMP, adenosine monophosphate; GR, glutathione reductase; NADPH, nicotinamide dinucleotide hydrogen phosphate.
